Adrenal Dysfunction in Outpatients with Decompensated Cirrhosis: Impairment in the Hypothalamic–Pituitary–Adrenal Axis
Adrenal Dysfunction in Outpatients with Decompensated Cirrhosis: Impairment in the Hypothalamic–Pituitary–Adrenal Axis. Brian J. Wentworth, et al. Dig Dis Sci. 2025 Jul 26;70(12). PMC12689686, F1

Potential pathways involved in the development of adrenal dysfunction in cirrhosis
